A compound

[Properties]
  Formula: C20H28O3
  Exact mass: 316.2038
  Mol weight: 316.43

[Classification]
  Phytochemical compounds > Terpenoids > Diterpenoids (C20) > Others

The compound described above: Cafestol
KEGG compound C09066

[Cross-references]
  CAS: 469-83-0
  PubChem: 11258
  ChEBI: 3291
  KNApSAcK: C00003407
  J-GLOBAL: J10.130C
